PatH, Cytochrome P450 monooxygenase (MITE MITE0000535; uniprot A0A075TRL5, genpept AIG62144.1)

Organism: Penicillium expansum (Blue mold rot fungus)

Reaction 1: hydroxylation. m-cresol methyl hydroxylase
  Cc1cccc(O)c1 => OCc1cccc(O)c1
  reaction SMARTS: [#6:1]-[#6:2]1:[#6:8]:[#6:6](-[#8:7]):[#6:5]:[#6:4]:[#6:3]:1>>[#8]-[#6:1]-[#6:2]1:[#6:8]:[#6:6](-[#8:7]):[#6:5]:[#6:4]:[#6:3]:1
  evidence: Knock-out studies; doi:10.1111/1462-2920.14542

References: doi:10.1111/1462-2920.14542